# FUBP1
Type: protein
Organism: Homo sapiens
Identifier: Q96AE4
Protein name: Far upstream element-binding protein 1

Curated causal relations that act on it:
- TAL1 (T-cell acute lymphocytic leukemia protein 1) increases the expression of FUBP1 by transcriptional regulation.
  Evidence (PMID 30653565; Homo sapiens): TAL1 directly activates the FUBP1 promoter, leading to increased FUBP1 expression during erythroid differentiation.